Reaction: L-glyceraldehyde 3-phosphate + NADPH = H(+) + NADP(+) + sn-glycerol 3-phosphate
Mass and charge balanced.

The same reaction in each source database:
- MetaCyc: sn-glycerol 3-phosphate + NADP+ <= H+ + L-glyceraldehyde 3-phosphate + NADPH
- ModelSEED: NADP + Glycerol-3-phosphate = NADPH + H+ + L-GAP

Names: RXN0-5410.c
EC numbers: 1.1.1; 1.1.1.-
Source identifiers: MetaCyc RXN0-5410, ModelSEED rxn26338
MetaNetX MNXR123263
